SAM50 (SGD:S000004971)
GO-CAM causal activity model. Organism: Saccharomyces cerevisiae S288C.

Annotated activities:
- SAM50 acts in protein insertion into mitochondrial outer membrane [PMID 18039934]
- SAM50 acts in protein-containing complex assembly (output mitochondrial outer membrane translocase complex) [PMID 14685243]
- SAM50 has transmembrane protein transporter activity [PMID 14685243]
Other statements:
- SAM50 (located in mitochondrial outer membrane) [PMID 14699090]
- SAM50 (located in mitochondrion) [PMID 24769239]
- SAM50 (part of SAM complex) [PMID 14570913]